EC 3.1.2.2, palmitoyl-CoA hydrolase (SABIO-RK enzyme)
Other names: palmitoyl-CoA hydrolase; long-chain fatty-acyl-CoA hydrolase; palmitoyl coenzyme A hydrolase; palmitoyl thioesterase; palmitoyl coenzyme A hydrolase; palmitoyl-CoA deacylase; palmityl thioesterase; palmityl-CoA deacylase; fatty acyl thioesterase I; palmityl thioesterase I
Class: Hydrolases > Acting on ester bonds > Thiolester hydrolases

Reactions measured:
- H2O + Palmitoyl-CoA <-> Coenzyme A + Palmitate
- H2O + Stearoyl-CoA <-> Coenzyme A + Stearate
- H2O + Palmitoleoyl-CoA <-> Coenzyme A + Palmitoleic acid
- H2O + Oleoyl-CoA <-> Coenzyme A + Oleate
- H2O + Octanoyl-CoA <-> Coenzyme A + Octanoate
- H2O + Myristoyl-CoA <-> Coenzyme A + Myristic acid
- H2O + Linoleoyl-CoA <-> Coenzyme A + Linoleate
- H2O + Lignoceroyl-CoA <-> Coenzyme A + Lignoceric acid
- H2O + Hexanoyl-CoA <-> Coenzyme A + Hexanoate
- H2O + Hexacosanoyl-CoA <-> Coenzyme A + Hexacosanoate
- H2O + Eicosanoyl-CoA <-> Coenzyme A + Arachidic acid
- H2O + Decanoyl-CoA <-> Coenzyme A + Decanoate
- H2O + Behenoyl-CoA <-> Coenzyme A + Behenic acid
- H2O + Arachidonyl-CoA <-> Coenzyme A + Arachidonate
- H2O + 4,8-Dimethylnonanoyl-CoA <-> Coenzyme A + 4,8-Dimethylnonanoate
- H2O + Lauroyl-CoA <-> Coenzyme A + Dodecanoate
- H2O + p-Nitrophenyl butyrate <-> Butanoate + p-Nitrophenol
- H2O + N-Carbobenzoxy-L-tyrosine p-nitrophenyl ester <-> p-Nitrophenol + N-Carbobenzoxy-L-tyrosine
- H2O + 9-trans-Oleoyl-CoA <-> Coenzyme A + trans-Oleic acid
- H2O + Succinyl-CoA <-> Coenzyme A + Succinate
- H2O + Glutaryl-CoA <-> Coenzyme A + Glutarate
- H2O + Choloyl-CoA <-> Coenzyme A + 3alpha,7alpha,12alpha-Trihydroxy-5beta-cholanate
- H2O + Chenodeoxycholoyl-CoA <-> Coenzyme A + Chenodeoxycholate
- H2O + Myristoleoyl-CoA <-> Coenzyme A + Myristoleic acid
- H2O + 9-cis-Oleoyl-CoA <-> Coenzyme A + cis-Oleic acid
- H2O + trans-Dec-2-enoyl-CoA <-> (3R)-Hydroxydecanoyl-CoA
- H2O + 3-Hydroxypalmitoyl-CoA <-> Coenzyme A + 3-Hydroxypalmitate
- H2O + 2-Methylstearoyl-CoA <-> Coenzyme A + 2-Methylstearate
- H2O + Clofibroyl-CoA <-> Coenzyme A + Clofibrate
- H2O + alpha-Linolenoyl-CoA <-> Coenzyme A + alpha-Linolenate
- H2O + 4-Hydroxybenzoyl-CoA <-> Coenzyme A + 4-Hydroxybenzoate
- H2O + 3-Hydroxyphenylacetyl-CoA <-> Coenzyme A + 3-Hydroxyphenylacetate
- H2O + 2-Hydroxybenzoyl-CoA <-> Coenzyme A + Salicylate
- H2O + Acetyl-CoA <-> Coenzyme A + Acetate
- H2O + Propanoyl-CoA <-> Coenzyme A + Propanoate
- H2O + Butanoyl-CoA <-> Coenzyme A + Butanoate
- H2O + 2-Methylpropanoyl-CoA <-> Coenzyme A + Isobutanoate
- H2O + Tetradecanoyl-[acp] <-> Holo-[acyl-carrier protein] + Myristic acid